Pcp2 (MGI:MGI:97508)
Organism: Mus musculus
Type: Gene Ontology causal activity model

Annotated activities:
- Pcp2 has guanyl-nucleotide exchange factor activity [PMID 10196137]
- Pcp2 acts causally upstream of or within G protein-coupled opsin signaling pathway (occurs in retina) [PMID 18768681]
Other statements:
- Pcp2 (located in neuronal cell body (part of ON-bipolar cell; part of retina)) [PMID 18768681]